TagJ1 (tagJ1, PA0086)

Organism: Pseudomonas aeruginosa PAO1
Location: Cytoplasmic
Specific function: protein binding

Gene Ontology:
Function: protein binding